# glucitol/sorbitol PTS system EIIC component
KEGG ortholog K02783
Symbol: srlA

Reactions catalysed:
* Protein N(pi)-phospho-L-histidine + D-Sorbitol <=> Protein histidine + Sorbitol 6-phosphate (R05820)

Pathways:
* Fructose and mannose metabolism (map00051)
* Metabolic pathways (map01100)
* Phosphotransferase system (PTS) (map02060)

Functional classification:
* KEGG Orthology (KO) > Brite Hierarchies > Protein families: signaling and cellular processes > Transporters
* Transporters > Phosphotransferase system (PTS) > Enzyme II > Glucitol/sorbitol-specific II component

Genes in model organisms:
* Escherichia coli K-12 MG1655: srlA

Cross-references:
* COG: COG3730 COG3732
* GO: 0008982
* TC: 4.A.4.1

References:
* Reizer J et al. Proposed topology of the glucitol permeases of Escherichia coli and Clostridium acetobutylicum. Curr Microbiol 33:331-3 (1996) PMID:8875915
